Pathway: spermidine biosynthesis
Organism: Streptomyces avermitilis (strain ATCC 31267 / DSM 46492 / JCM 5070 / NBRC 14893 / NCIMB 12804 / NRRL 8165 / MA-4680)

Class: Amine and polyamine biosynthesis

Sub-pathway: spermidine from putrescine
Step 1 of 1: Polyamine aminopropyltransferase, gene speE (SAV_4519), UniProt Q82EU4, EC 2.5.1.16
  S-adenosyl 3-(methylsulfanyl)propylamine + putrescine = S-methyl-5'-thioadenosine + spermidine + H(+) [RHEA:12721]
  Location: Cell membrane; Multi-pass membrane protein
  Evidence for the pathway: by sequence model
